Regulon: PdhR regulon
Organism: Proteus mirabilis HI4320
Source: RegPrecise 3
Regulator type: Transcription factor
Regulation mode: repressor
Size: 6 genes in 3 operons
Method: comparative genomics reconstruction; positions are relative to the first gene's start codon
Biological process: Pyruvate metabolism
Effector: Pyruvate
Regulator family: GntR/Others
Regulator locus tag: PMI2047
Regulog: PdhR - Enterobacteriales

Regulated operons:
Operon pdhR-aceE-aceF-lpdA
  Site: TAAATTGGTATTACCAATTGA at -69 (score 6.7)
  pdhR (PMI2047): Transcriptional repressor for pyruvate dehydrogenase complex, GntR family
  aceE (PMI2046): Pyruvate dehydrogenase E1 component (EC 1.2.4.1)
  aceF (PMI2045): Dihydrolipoamide acetyltransferase component of pyruvate dehydrogenase complex (EC 2.3.1.12)
  lpdA (PMI2044): Dihydrolipoamide dehydrogenase of pyruvate dehydrogenase complex (EC 1.8.1.4) @ Dihydrolipoamide dehydrogenase (EC 1.8.1.4)
Operon ndh
  Site: AACTTTGGTATGACCATATTG at -141 (score 5.7)
  ndh (PMI0875): NADH dehydrogenase
Operon grcA
  Site: AACATTGGTTAGACCAAATAC at -75 (score 5.7)
  grcA (PMI1898): stress-induced alternate pyruvate formate-lyase subunit
